Paper: PMC2859954
Pathway figure: Kinetic and Molecular Analysis of 5-Epiaristolochene 1,3-Dihydroxylase, a Cytochrome P450 Enzyme Catalyzing Successive Hydroxylations of Sesquiterpenes
